ABO: innate immunity interactions
Curated in InnateDB. Organism: Homo sapiens.

GRAMD3 interacts with ABO (physical association). two hybrid, PMID 25416956
TMEM79 interacts with ABO (physical association). two hybrid, PMID 25416956